An enzyme class
Reactions measured:
- H2O + Adenosine 3',5'-bisphosphate <-> Phosphate + AMP
- H2O + 2'-Deoxyadenosine 3',5'-bisphosphate <-> Phosphate + dAMP
- H2O + Cytidine bisphosphate <-> Phosphate + CMP
- H2O + 2'-Deoxycytidine 3',5'-bisphosphate <-> Phosphate + dCMP
- H2O + Guanosine bisphosphate <-> Phosphate + GMP
- H2O + 2'-Deoxyguanosine 3',5'-bisphosphate <-> Phosphate + dGMP
- H2O + Uridine bisphosphate <-> Phosphate + UMP
- H2O + 2'-Deoxyuridine 3',5'-bisphosphate <-> Phosphate + dUMP
- H2O + Thymidine 3',5'-bisphosphate <-> Phosphate + Thiamine monophosphate
- H2O + 2'-Deoxyinosine 3',5'-bisphosphate <-> Phosphate + dIMP
- H2O + 5'-Phosphoadenylyl-(3',5')-adenosine <-> 2 AMP
- H2O + N6-Methyl-3',5'-adenosine bisphosphate <-> Phosphate + N6-Methyl-AMP

EC 3.1.3.97, 3',5'-nucleoside bisphosphate phosphatase (SABIO-RK enzyme)
Other names: EC Classification 3.1.3.97
Class: Hydrolases > Acting on ester bonds > Phosphoric monoester hydrolases